MNXR173163: myo-Inositol:oxygen oxidoreductase

Reaction: myo-inositol + O2 = H(+) + beta-D-glucuronate + H2O
Mass and charge balanced.
Compounds:
- myo-inositol (MNXM1105941; chebi:17268), C6H12O6, charge 0, SMILES O[C@H]1[C@H](O)[C@@H](O)[C@H](O)[C@@H](O)[C@H]1O
- O2 (MNXM735438; chebi:15379), O2, charge 0, SMILES O=O
- H(+) (MNXM1; mnx:PROTON), H, charge 1, SMILES [H+]
- beta-D-glucuronate (MNXM728682; chebi:85313), C6H9O7, charge -1, SMILES O=C([O-])[C@H]1O[C@@H](O)[C@H](O)[C@@H](O)[C@@H]1O
- H2O (WATER; mnx:WATER), H2O, charge 0, SMILES [H]O[H]
EC numbers: 1.13.99.1 (inositol oxygenase)

The same reaction in each source database:
- ModelSEED rxn15151 (myo-Inositol:oxygen oxidoreductase; MOO; R01184; inositol oxygenase; meso-inositol oxygenase; myo-inositol oxygenase; myo-inositol:oxygen oxidoreductase): O2 + L-Inositol = H2O + H+ + beta-D-Glucuronic acid
